Organism: Bacillus cereus (strain AH820)

Sub-pathway: isopentenyl diphosphate from 1-deoxy-D-xylulose 5-phosphate
Step 3 of 6: 4-diphosphocytidyl-2-C-methyl-D-erythritol kinase, gene ispE (BCAH820_0050), UniProt B7JK51, EC 2.7.1.148
  4-CDP-2-C-methyl-D-erythritol + ATP = 4-CDP-2-C-methyl-D-erythritol 2-phosphate + ADP + H(+) [RHEA:18437]
  Evidence for the pathway: by sequence model
Step 4 of 6: 2-C-methyl-D-erythritol 2,4-cyclodiphosphate synthase, gene ispF (BCAH820_0097), UniProt B7JK94, EC 4.6.1.12
  4-CDP-2-C-methyl-D-erythritol 2-phosphate = 2-C-methyl-D-erythritol 2,4-cyclic diphosphate + CMP [RHEA:23864]
  Cofactors: a divalent metal cation
  Function: Involved in the biosynthesis of isopentenyl diphosphate (IPP) and dimethylallyl diphosphate (DMAPP), two major building blocks of isoprenoid compounds. Catalyzes the conversion of 4-diphosphocytidyl-2-C-methyl-D-erythritol 2-phosphate (CDP-ME2P) to 2-C-methyl-D-erythritol 2,4-cyclodiphosphate (ME-CPP) with a corresponding release of cytidine 5-monophosphate (CMP).
  Evidence for the pathway: by sequence model
Step 5 of 6: 4-hydroxy-3-methylbut-2-en-1-yl diphosphate synthase (flavodoxin), gene ispG (BCAH820_4300), UniProt B7JN03, EC 1.17.7.3
  (2E)-4-hydroxy-3-methylbut-2-enyl diphosphate + oxidized [flavodoxin] + H2O + 2 H(+) = 2-C-methyl-D-erythritol 2,4-cyclic diphosphate + reduced [flavodoxin] [RHEA:43604]
  Cofactors: [4Fe-4S] cluster
  Evidence for the pathway: by sequence model
Step 6 of 6: 4-hydroxy-3-methylbut-2-enyl diphosphate reductase, gene ispH (BCAH820_4310), UniProt B7JN13, EC 1.17.7.4
  isopentenyl diphosphate + 2 oxidized [2Fe-2S]-[ferredoxin] + H2O = (2E)-4-hydroxy-3-methylbut-2-enyl diphosphate + 2 reduced [2Fe-2S]-[ferredoxin] + 2 H(+) [RHEA:24488]
  dimethylallyl diphosphate + 2 oxidized [2Fe-2S]-[ferredoxin] + H2O = (2E)-4-hydroxy-3-methylbut-2-enyl diphosphate + 2 reduced [2Fe-2S]-[ferredoxin] + 2 H(+) [RHEA:24825]
  Cofactors: [4Fe-4S] cluster
  Function: Catalyzes the conversion of 1-hydroxy-2-methyl-2-(E)-butenyl 4-diphosphate (HMBPP) into a mixture of isopentenyl diphosphate (IPP) and dimethylallyl diphosphate (DMAPP). Acts in the terminal step of the DOXP/MEP pathway for isoprenoid precursor biosynthesis.
  Evidence for the pathway: by sequence model

Pathway: isopentenyl diphosphate biosynthesis via DXP pathway (isoprenoid biosynthesis) in Bacillus cereus (strain AH820).
